ZIC2 (Zic family zinc finger 2)
Homo sapiens, OmniPath curated transcription factor targets

Targets, with the resources that list them (4):
- CDKN2A (cyclin dependent kinase inhibitor 2A): CollecTRI, DoRothEA, HTRI, HTRIdb; PMID 19340300
- DRD1 (dopamine receptor D1): CollecTRI, DoRothEA, DoRothEA-A, ExTRI, NTNU.Curated, PAZAR, TFe; PMID 10984499
- SLC13A4 (solute carrier family 13 member 4): CollecTRI, DoRothEA, ExTRI, NTNU.Curated, TRRUST; PMID 23485456
- TCF4 (transcription factor 4): CollecTRI, DoRothEA, TRRUST; PMID 21908606
